Organism: Desulfovibrio desulfuricans (strain ATCC 27774 / DSM 6949 / MB)

Sub-pathway: protein N(6)-(lipoyl)lysine from octanoyl-[acyl-carrier-protein]
Step 1 of 2: Octanoyltransferase, gene lipB (Ddes_2075), UniProt B8J3G1, EC 2.3.1.181
  octanoyl-[ACP] + L-lysyl-[protein] = N(6)-octanoyl-L-lysyl-[protein] + holo-[ACP] + H(+) [RHEA:17665]
  Location: Cytoplasm
  Function: Catalyzes the transfer of endogenously produced octanoic acid from octanoyl-acyl-carrier-protein onto the lipoyl domains of lipoate-dependent enzymes. Lipoyl-ACP can also act as a substrate although octanoyl-ACP is likely to be the physiological substrate.
  Evidence for the pathway: by sequence model

Pathway: protein lipoylation via endogenous pathway (protein modification) in Desulfovibrio desulfuricans (strain ATCC 27774 / DSM 6949 / MB).
